Possible Homo sapiens genes, matched automatically to the figure's text: EGFR, PTEN, MTOR, AR, CDK6, CDK4
Possible Mus musculus genes, matched automatically to the figure's text: Egfr, ras, Pten, Mtor, Ar, Cdk6, Cdk4

Caption: Mechanisms of resistance to PI3K inhibitors in estrogen receptor (ER)-positive breast cancer and current and future drug combination strategies involving PI3K inhibitors. In PIK3CA-mutated breast tumours, resistance to PI3K inhibitors can be mediated by multiple mechanisms, including activation of alternative pathways that drive cell proliferation (e.g. RAS/MEK/ERK pathway, ER pathway, or HER2 pathway); by signalling via other PI3K isoforms when a specific subunit is blocked; by activation of downstream effectors in the PI3K pathway such as AKT and mTOR; by loss of regulators of PI3K signalling such as PTEN; or by epigenomic crosstalk between PI3K and ER pathways, resulting in upregulation of ER-dependent transcription. Ab, monoclonal antibody; AR, androgen receptor; CDK4/6i, CDK4/6 inhibitors; ER, estrogen receptor; HER2, human epidermal growth factor receptor 2; HER3, human epidermal growth factor receptor 3; IGFR1, insulin growth factor receptor 1; mTOR, mTOR inhibitors; PI3Ki, PI3K inhibitors; SERD, selective estrogen receptor degraders; T-DM1, ado-trastuzumab emtansine; TKI, tyrosine kinase inhibitor. Dashed arrows, inhibitory function; bold arrows, activation function. Note: within each drug class, we have only included compounds that have been or that are currently being tested in combination with PI3K inhibitors in clinical trials (see Tables and for more details).
Paper: Biomarkers of response and resistance to PI3K inhibitors in estrogen receptor-positive breast cancer patients and combination therapies involving PI3K inhibitors. M Brandão, et al. Ann Oncol. 2019 Dec;30(Suppl 10):x27-x42. PMC6923785, F1
Pathway figure: Mechanisms of resistance to PI3K inhibitors in estrogen receptor (ER)-positive breast cancer and current and future drug combination strategies involving PI3K inhibitors
